Organism: Escherichia coli O6:H1 (strain CFT073 / ATCC 700928 / UPEC)

Sub-pathway: (S)-malate from isocitrate
Step 1 of 2: Isocitrate lyase, gene aceA (c4972), UniProt P0A9G7, EC 4.1.3.1
  D-threo-isocitrate = glyoxylate + succinate [RHEA:13245]
  Cofactors: Mg(2+)
  Function: Involved in the metabolic adaptation in response to environmental changes. Catalyzes the reversible formation of succinate and glyoxylate from isocitrate, a key step of the glyoxylate cycle, which operates as an anaplerotic route for replenishing the tricarboxylic acid cycle during growth on fatty acid substrates.
  Evidence for the pathway: by similarity
Step 2 of 2: Malate synthase G, gene glcB (c3705), UniProt Q8FDN6, EC 2.3.3.9
  glyoxylate + acetyl-CoA + H2O = (S)-malate + CoA + H(+) [RHEA:18181]
  Cofactors: Mg(2+)
  Location: Cytoplasm
  Evidence for the pathway: by sequence model

Pathway: glyoxylate cycle (carbohydrate metabolism) in Escherichia coli O6:H1 (strain CFT073 / ATCC 700928 / UPEC).
